Mycothiol-mycoredoxin-mixed-disulfides (cpd27543) in ModelSEED biochemistry

formula C20H34N3O13R2S2, charge 1; SMILES *[NH2+][C@@H](CSSC[C@H](NC(C)=O)C(=O)N[C@H]1[C@@H](O[C@@H]2[C@H](O)[C@H](O)[C@@H](O)[C@H](O)[C@H]2O)O[C@H](CO)[C@@H](O)[C@@H]1O)C(*)=O

Synonyms: S-mycothiol-L-cysteine residue; a [mycoredoxin] mycothiolyl-S-S-L-cysteine disulfide

MetaCyc Mycothiol-mycoredoxin-mixed-disulfides; ChEBI 138035

Formed in:
- arseno-mycothiol + Mycoredoxins <=> Arsenite + Mycothiol-mycoredoxin-mixed-disulfides (rxn21473, EC 1.20.4.3)
- arseno-mycothiol + L-Cysteine-Desulfurases <=> Arsenite + Mycothiol-mycoredoxin-mixed-disulfides (rxn42656, EC 1.20.4.3)
Consumed in:
- Mycothiol + Mycothiol-mycoredoxin-mixed-disulfides <=> Mycothione + Mycoredoxins (rxn21472)
- Mycothiol + Mycothiol-mycoredoxin-mixed-disulfides <=> Mycothione + L-Cysteine-Desulfurases (rxn45572)